MNXR94787: 2-dehydro-L-gulonate reductase (NADH)

Reaction: NADH + 2-Dehydro-L-gulonate = L-idonate + NAD(+)
Not balanced or not checked.
Compounds:
- NADH (MNXM10; chebi:57945), C21H27N7O14P2, charge -2, SMILES NC(=O)C1=CN([C@@H]2O[C@H](COP(=O)([O-])OP(=O)([O-])OC[C@H]3O[C@@H](N4C=NC5=C4N=CN=C5N)[C@H](O)[C@@H]3O)[C@@H](O)[C@H]2O)C=CC1
- 2-Dehydro-L-gulonate (MNXM114283; biggM:2dhguln)
- L-idonate (MNXM1565; chebi:17796), C6H11O7, charge -1, SMILES O=C([O-])[C@H](O)[C@@H](O)[C@H](O)[C@@H](O)CO
- NAD(+) (MNXM8; chebi:57540), C21H26N7O14P2, charge -1, SMILES NC(=O)C1=CC=C[N+]([C@@H]2O[C@H](COP(=O)([O-])OP(=O)([O-])OC[C@H]3O[C@@H](N4C=NC5=C4N=CN=C5N)[C@H](O)[C@@H]3O)[C@@H](O)[C@H]2O)=C1
EC numbers: 1.1.1.-

The same reaction in each source database:
- BiGG 2DGULRx (2-dehydro-L-gulonate reductase (NADH)): L-Idonate + Nicotinamide adenine dinucleotide = 2-Dehydro-L-gulonate + H+ + Nicotinamide adenine dinucleotide - reduced
- ModelSEED rxn07969 (RXN-12106.c.metaexp.NAD_NADH; 2-dehydro-L-gulonate reductase (NADH)): NADH + H+ + 2-Dehydro-L-gulonate = NAD + L-Idonate
